Curated chemical-gene interactions, Comparative Toxicogenomics Database
Organism: Homo sapiens

Interactions in context:
- the compound inhibits the reaction [[Estradiol co-treated with ESR2] results in increased expression of NOS2 mRNA] (PMID 11583108)
- the compound inhibits the reaction [[Estradiol co-treated with ESR2] results in increased expression of NOS3 mRNA] (PMID 11583108)
- the compound inhibits the reaction [Estradiol results in increased expression of NOS2 mRNA] (PMID 11583108)
- the compound inhibits the reaction [Estradiol results in increased expression of NOS3 mRNA] (PMID 11583108)

Effects on cell and tissue processes:
- the compound results in decreased cell migration, in Endothelial Progenitor Cells, Cells, Cultured (PMID 26855429)

Compound: 5,11-diethyl-5,6,11,12-tetrahydrochrysene-2,8-diol (MeSH C120076)
